adprm (ZFIN:ZDB-GENE-040426-1406)
Organism: Danio rerio
Type: Gene Ontology causal activity model

Annotated activities:
- adprm has 2',3'-cyclic-nucleotide 2'-phosphodiesterase activity [PMID 22848751]
- adprm has ADP-ribose diphosphatase activity [PMID 22848751]
- adprm has CDP-glycerol diphosphatase activity [PMID 22848751]
- adprm has manganese ion binding [PMID 22848751]
Other statements:
- adprm has no recorded location [GO_REF:0000015]